Tryptophan metabolism in Escherichia coli UTI89
Subsystem of iUTI89_1310, a genome-scale metabolic model of Escherichia coli UTI89. It holds 1 reaction and 1 gene.

reaction | equation | compartment | EC | gene rule | PMID
TRPTA: Tryptophan transaminase | 2-Oxoglutarate + L-Tryptophan <-> L-Glutamate + Indolepyruvate C11H8NO3 | cytosol | 2.6.1.27 | tyrB | -